gadusol biosynthesis (MetaCyc pathway; reactions matched in BKMS-react)

- 2-epi-5-epi-valiolone synthase (EC 4.2.3.152): alpha-D-sedoheptulopyranose 7-phosphate = 2-epi-5-epi-valiolone + phosphate
   note: natural substrates
   ids: MetaCyc RXN-9140; BRENDA BR51246
-  (EC 2.1.1.M22): S-adenosyl-L-methionine + desmethyl gadusol = S-adenosyl-L-homocysteine + gadusol + H+
   note: natural substrates
   ids: MetaCyc RXN-17375
-  (EC 1.1.1.M23): 2-epi-5-epi-valiolone + NAD+ = desmethyl gadusol + NADH + H+
   note: natural substrates
   ids: MetaCyc RXN-17364
Gene names in square brackets are Swiss-Prot proteins with that EC number.